nostoxanthin biosynthesis

Source: MetaCyc pathway diagram

Identifier: PWY-7175

Processes:
1. O2 + NADH + zeaxanthin + H+ => H2O + caloxanthin + NAD+
   catalysed by: CrtG; DpsF
2. H+ + NADH + O2 + caloxanthin => nostoxanthin + NAD+ + H2O
   catalysed by: CrtG
